Pathway figure: Biosynthesis of mycotoxin fusaric acid and application of a PLP-dependent enzyme for chemoenzymatic synthesis of substituted L-pipecolic acids.
Paper: Biosynthesis of mycotoxin fusaric acid and application of a PLP-dependent enzyme for chemoenzymatic synthesis of substituted L-pipecolic acids. Yang Hai, et al. J Am Chem Soc. ;142(46):19668-19677. PMC8093010, F2

Caption: Biosynthesis of fusaric acid. (A) Feeding experiment summary. (B) Reported gene cluster fub in Fusarium fujikuroi. (C) Previously proposed biosynthetic pathway of FA by Studt et al. Domain abbreviations: KS, keto-synthase, MAT, malonyl acyltransferase; DH, dehydratase; MT0, degenerate methyltransferase domain; ER, enoyl-reductase; KR, keto-reductase; ACP, acyl-carrier protein; A, adenylation; T, thiolation; R, thioester reductase. (D) Biosynthetic pathway established in this study.
